Lipids SphingomyelinCeramideMetabolism in an unnamed organism
Subsystem of plata_orig_xml (BioModels MODEL2408040005), a genome-scale metabolic model of an unnamed organism. It holds 22 reactions and 24 genes.

reaction | equation | compartment | EC | gene rule | PMID
SERPT: serine C-palmitoyltransferase | H + Palmitoyl CoA n C160CoA + L_Serine → 3_Dehydrosphinganine + CO2 + Coenzyme_A | cytoplasm | 2.3.1.50 | PF14_0155 | -
3DSPHR: 3-dehydrosphinganine reductase | 3_Dehydrosphinganine + H + Nicotinamide adenine dinucleotide phosphate reduced → NADP+ + Sphinganine | cytoplasm | 1.1.1.102 | PFD0465c | -
DSAT: Dihydrosphingosine N-acyltransferase | LipidCoa + Sphinganine → Coenzyme_A + dihydroceramide + H | cytoplasm | 2.3.1.24 | (PFE0405c) or (PF14_0034) | -
DHCRD1 | dihydroceramide + NADP+ + 0.5 O2 → ceramide + H2O + H + Nicotinamide adenine dinucleotide phosphate reduced | cytoplasm | 1.14.-.- | - | -
UGCG: ceramide glucosyltransferase | ceramide + UDPglucose → glucocerebroside + H + UDP | cytoplasm | 2.4.1.80 | PF11_0427 | -
GCM | glucocerebroside [cytoplasm] → gluside [extracellular] | several | - | PFI0775w | -
2_7_8_3 | CDPcholine + ceramide + H → CMP + sphingomyelin | cytoplasm | 2.7.8.3 | (PFF1215w) or (PFF1210w) | -
SMPD3l: Sphingomyelin phosphodiesterase 3, neutral membrane (neutral sphingomyelinase II) | H2O + sphingomyelin → Choline_phosphate + ceramide + H | cytoplasm | 3.1.4.12 | PFL1870c | -
SMS | ceramide + Phosphatidylcholine → diacylglycerol + sphingomyelin | cytoplasm | 2.7.8.27 | (PFF1215w) or (PFF1210w) | -
DHCRD2 | dihydroceramide + FAD + 0.5 O2 → ceramide + H2O + fadh2 | cytoplasm | 1.14.-.- | - | -
GALUi: UTP-glucose-1-phosphate uridylyltransferase (irreversible) | D Glucose 1 phosphate + H + UTP → Diphosphate + UDPglucose | cytoplasm | 2.7.7.9 | (MAL13P1_218) or (PFE0875c) | -
FACOAL100t2pp[ap] | ATP + Coenzyme_A + Decanoate n C100 → AMP + Decanoyl CoA n C100CoA + Diphosphate | apicoplast | 6.2.1.3 | (MAL13P1_485) or (PF07_0129) or (PF14_0751) or (PF14_0761) or (PFB0685c) or (PFB0695c) or (PFC0050c) or (PFD0085c) or (PFE1250w) or (PFF0945c) or (PFL1880w) or (PFL2570w) or (PFL0035c) | -
FACOAL120t2pp[ap] | ATP + Coenzyme_A + Dodecanoate n C120 → AMP + Dodecanoyl CoA n C120CoA + Diphosphate | apicoplast | 6.2.1.3 | (MAL13P1_485) or (PF07_0129) or (PF14_0751) or (PF14_0761) or (PFB0685c) or (PFB0695c) or (PFC0050c) or (PFD0085c) or (PFE1250w) or (PFF0945c) or (PFL1880w) or (PFL2570w) or (PFL0035c) | -
FACOAL140t2pp[ap] | ATP + Coenzyme_A + tetradecanoate n C140 → AMP + Diphosphate + Tetradecanoyl CoA n C140CoA | apicoplast | 6.2.1.3 | (MAL13P1_485) or (PF07_0129) or (PF14_0751) or (PF14_0761) or (PFB0685c) or (PFB0695c) or (PFC0050c) or (PFD0085c) or (PFE1250w) or (PFF0945c) or (PFL1880w) or (PFL2570w) or (PFL0035c) | -
FACOAL141t2pp[ap] | ATP + Coenzyme_A + tetradecenoate n C141 → AMP + Diphosphate + Tetradecenoyl CoA n C141CoA | apicoplast | 6.2.1.3 | (MAL13P1_485) or (PF07_0129) or (PF14_0751) or (PF14_0761) or (PFB0685c) or (PFB0695c) or (PFC0050c) or (PFD0085c) or (PFE1250w) or (PFF0945c) or (PFL1880w) or (PFL2570w) or (PFL0035c) | -
FACOAL160t2pp[ap] | ATP + Coenzyme_A + Hexadecanoate n C160 → AMP + Palmitoyl CoA n C160CoA + Diphosphate | apicoplast | 6.2.1.3 | (MAL13P1_485) or (PF07_0129) or (PF14_0751) or (PF14_0761) or (PFB0685c) or (PFB0695c) or (PFC0050c) or (PFD0085c) or (PFE1250w) or (PFF0945c) or (PFL1880w) or (PFL2570w) or (PFL0035c) | -
FACOAL161t2pp[ap] | ATP + Coenzyme_A + Hexadecenoate n C161 → AMP + Hexadecenoyl CoA n C161CoA + Diphosphate | apicoplast | 6.2.1.3 | (MAL13P1_485) or (PF07_0129) or (PF14_0751) or (PF14_0761) or (PFB0685c) or (PFB0695c) or (PFC0050c) or (PFD0085c) or (PFE1250w) or (PFF0945c) or (PFL1880w) or (PFL2570w) or (PFL0035c) | -
FACOAL180t2pp[ap] | ATP + Coenzyme_A + octadecanoate n C180 → AMP + Diphosphate + Stearoyl CoA n C180CoA | apicoplast | 6.2.1.3 | (MAL13P1_485) or (PF07_0129) or (PF14_0751) or (PF14_0761) or (PFB0685c) or (PFB0695c) or (PFC0050c) or (PFD0085c) or (PFE1250w) or (PFF0945c) or (PFL1880w) or (PFL2570w) or (PFL0035c) | -
FACOAL181t2pp[ap] | ATP + Coenzyme_A + octadecenoate n C181 → AMP + Octadecenoyl CoA n C181CoA + Diphosphate | apicoplast | 6.2.1.3 | (MAL13P1_485) or (PF07_0129) or (PF14_0751) or (PF14_0761) or (PFB0685c) or (PFB0695c) or (PFC0050c) or (PFD0085c) or (PFE1250w) or (PFF0945c) or (PFL1880w) or (PFL2570w) or (PFL0035c) | -
FACOAL60t2pp[ap] | ATP + Coenzyme_A + Hexanoate n C60 → AMP + Hexanoyl CoA n C60CoA + Diphosphate | apicoplast | 6.2.1.3 | (MAL13P1_485) or (PF07_0129) or (PF14_0751) or (PF14_0761) or (PFB0685c) or (PFB0695c) or (PFC0050c) or (PFD0085c) or (PFE1250w) or (PFF0945c) or (PFL1880w) or (PFL2570w) or (PFL0035c) | -
FACOAL80t2pp[ap] | ATP + Coenzyme_A + octanoate n C80 → AMP + Octanoyl CoA n C80CoA + Diphosphate | apicoplast | 6.2.1.3 | (MAL13P1_485) or (PF07_0129) or (PF14_0751) or (PF14_0761) or (PFB0685c) or (PFB0695c) or (PFC0050c) or (PFD0085c) or (PFE1250w) or (PFF0945c) or (PFL1880w) or (PFL2570w) or (PFL0035c) | -
SMPD3l_host | H2O + sphmyln_host → Choline_phosphate + ceramide + H | cytoplasm | 3.1.4.12 | PFL1870c | -